OptFlux repository model iNJ661m: Pantothenate and CoA Metabolism
Organism: Mycobacterium tuberculosis H37Rv
20 reactions and 19 genes.

1. 5 dehydro D gluconate reductase, EC 1.1.1, 1.1.1.69
   5-Dehydro-D-gluconate + H + Nicotinamide-adenine-dinucleotide-phosphate-reduced ⇌ D-Gluconate + Nicotinamide-adenine-dinucleotide-phosphate  (cytoplasm)
   Genes: Rv2573

2. NAD P transhydrogenase B specific
   Nicotinamide-adenine-dinucleotide + Nicotinamide-adenine-dinucleotide-phosphate-reduced ⇌ Nicotinamide-adenine-dinucleotide-reduced + Nicotinamide-adenine-dinucleotide-phosphate  (cytoplasm)
   Genes: sthA

3. 3 methyl 2 oxobutanoate hydroxymethyltransferase, EC 2.1.2.11
   3-Methyl-2-oxobutanoate + H2O + 5-10-Methylenetetrahydrofolate → 2-Dehydropantoate + 5-6-7-8-Tetrahydrofolate  (cytoplasm)
   Genes: panB

4. 2 dehydropantoate 2 reductase, EC 1.1.1.169
   2-Dehydropantoate + H + Nicotinamide-adenine-dinucleotide-phosphate-reduced → Nicotinamide-adenine-dinucleotide-phosphate + R-Pantoate  (cytoplasm)
   Genes: Rv2573

5. pantothenate synthase, EC 6.3.2.1
   beta-Alanine + ATP + R-Pantoate → AMP + H + R-Pantothenate + Diphosphate  (cytoplasm)
   Genes: panC

6. pantothenate kinase, EC 2.7.1.33
   ATP + R-Pantothenate → D-4-Phosphopantothenate + ADP + H  (cytoplasm)
   Genes: coaA

7. phosphopantothenate cysteine ligase, EC 6.3.2.5
   D-4-Phosphopantothenate + CTP + L-Cysteine → N-R-4-Phosphopantothenoyl-L-cysteine + CMP + H + Diphosphate  (cytoplasm)
   Genes: dfp

8. phosphopantothenoylcysteine decarboxylase, EC 4.1.1.36
   N-R-4-Phosphopantothenoyl-L-cysteine + H → CO2 + Pantetheine-4-phosphate  (cytoplasm)
   Genes: dfp

9. pantetheine phosphate adenylyltransferase, EC 2.7.7.3
   ATP + H + Pantetheine-4-phosphate → Dephospho-CoA + Diphosphate  (cytoplasm)
   Genes: kdtB

10. dephospho CoA kinase, EC 2.7.1.24
   ATP + Dephospho-CoA → ADP + Coenzyme-A + H  (cytoplasm)
   Genes: coaE

11. acyl carrier protein synthase, EC 2.7.8.7
   apoprotein-acyl-carrier-protein + Coenzyme-A → acyl-carrier-protein + H + Adenosine-3-5-bisphosphate  (cytoplasm)
   Genes: acpS

12. NAD kinase, EC 2.7.1.23
   ATP + Nicotinamide-adenine-dinucleotide → ADP + H + Nicotinamide-adenine-dinucleotide-phosphate  (cytoplasm)
   Genes: ppnK

13. NAD transhydrogenase, EC 1.6.1.1, 1.6.1.2, 1.6.1.3
   Nicotinamide-adenine-dinucleotide + Nicotinamide-adenine-dinucleotide-phosphate-reduced → Nicotinamide-adenine-dinucleotide-reduced + Nicotinamide-adenine-dinucleotide-phosphate  (cytoplasm)
   Genes: pntAa and pntAb and pntB

14. nicotinamidase, EC 3.5.1.19
   H2O + Nicotinamide → Nicotinate + Ammonium  (cytoplasm)
   Genes: pncA

15. NAPRTase rev
   H + Nicotinate + 5-Phospho-alpha-D-ribose-1-diphosphate ⇌ Nicotinate-D-ribonucleotide + Diphosphate  (cytoplasm)
   Genes: pncB2

16. nicotinate nucleotide adenylyltransferase
   ATP + H + Nicotinate-D-ribonucleotide → Deamino-NAD + Diphosphate  (cytoplasm)
   Genes: nadD

17. pyridoxine 5 phosphate oxidase
   O2 + Pyridoxine-5-phosphate ⇌ Hydrogen-peroxide + Pyridoxal-5-phosphate  (cytoplasm)
   Genes: pdxH

18. pyridoxamine 5 phosphate oxidase, EC 1.4.3.5
   H2O + O2 + Pyridoxamine-5-phosphate → Hydrogen-peroxide + Ammonium + Pyridoxal-5-phosphate  (cytoplasm)
   Genes: pdxH

19. quinolinate synthase, EC 2.5.1.72
   Dihydroxyacetone-phosphate + Iminoaspartate → 2 H2O + Phosphate + Quinolinate  (cytoplasm)
   Genes: nadA

20. nicotinate nucleotide diphosphorylase carboxylating, EC 2.4.2.19
   2 H + 5-Phospho-alpha-D-ribose-1-diphosphate + Quinolinate → CO2 + Nicotinate-D-ribonucleotide + Diphosphate  (cytoplasm)
   Genes: nadC